Calcimycin
Xenopus laevis, Comparative Toxicogenomics Database, MeSH D000001

Calcimycin results in increased expression of protein:
- HSP90B1 (PMID 23226310)

Calcimycin results in increased expression of mRNA:
- HSPA5 (PMID 23226310)

Interactions in context:
- Calcimycin results in increased expression of and affects the localization of HSPA5 protein (PMID 23226310)
